Candidate Homo sapiens genes, from OCR of the figure and alias matching: GDF10, HSPA5, EIF2AK3, ERN1, EIF2A, EIF2S1, ATF4, CASP3, CASP7, CASP1, CASP2, CASP4, CASP5, CASP6, CASP8, CASP9, CASP10, CASP12, CASP14

Caption: Mechanism of action of EGCG in colorectal cancer (CRC). ER stress is induced by EGCG and activates UPR proteins, PERK (with its downstream targets eIF2α and ATF4), and IRE1α. Caspase 3/7 activity is also enhanced, indicating apoptosis occurrence in the colorectal cancer cells.
Paper: Induction of Endoplasmic Reticulum Stress Pathway by Green Tea Epigallocatechin-3-Gallate (EGCG) in Colorectal Cancer Cells: Activation of PERK/p-eIF2α/ATF4 and IRE1α. Zarith Nameyrra Md Nesran, et al. Biomed Res Int. 2019;2019:3480569. PMC6942794, F6
Pathway figure: Mechanism of action of EGCG in colorectal cancer (CRC)
